MNXR185991: reaction in the MetaNetX namespace

Reaction: Reduced flavin (MNXM728242) + a long-chain alkane + O2 (MNXM735438) = Flavin (MNXM729101) + a long-chain fatty alcohol (MNXM731259) + H2O (WATER)
Not balanced or not checked.
Compounds:
- Reduced flavin (MNXM728242; seedM:cpd21035), C12H11N4O2*, charge 0, SMILES [*]N1C2=CC(C)=C(C)C=C2NC2C(=O)NC(=O)N=C21
- a long-chain alkane (named as in the source reaction)
- O2 (MNXM735438; chebi:15379), O2, charge 0, SMILES O=O
- Flavin (MNXM729101; seedM:cpd11630), C12H9N4O2*, charge 0, SMILES [*]N1C2=CC(C)=C(C)C=C2N=C2C(=O)NC(=O)N=C21
- a long-chain fatty alcohol (MNXM731259; metacycM:Long-chain-alcohols), C13H27O*, charge 0, SMILES [*]CCCCCCCCCCCCCO
- H2O (WATER; mnx:WATER), H2O, charge 0, SMILES [H]O[H]

The same reaction in each source database:
- ModelSEED rxn44901: O2 + Reduced flavin + Long-Chain-Alkanes = H2O + H+ + Flavin + Long-chain-alcohols
